Proposed pathways for degradation of phenol, benzoic acid, salicylic acid, 3-HBA, and 4-HBA by Delftia sp
Genomic and functional insights into aromatic compound degradation by Delftia strain PS-11 isolated from freshwater pufferfish. Ritu Rani Archana Kujur, et al. Microbiol Spectr. 2026 May;14(5). PMC13141888, F4

Proposed pathways for degradation of phenol, benzoic acid, salicylic acid, 3-HBA, and 4-HBA by Delftia sp. strain PS-11. Pathways are proposed on the basis of genome analysis, growth, and enzyme activity analysis. Enzymes involved are: P-2-MO, phenol 2-monooxygenase; B-1,2-DO, benzoic acid 1,2-dioxygenase; S-5-H, salicylic acid 5-hydroxylase; 3HBA-6-H, 3-hydroxybenzoic acid 6-hydroxylase; 4HBA-3-H, 4-hydroxybenzoic acid 3-hydroxylase; C-1,2-DO, catechol 1,2-dioxygenase; C-2,3-DO, catechol 2,3-dioxygenase; G-1,2-DO, gentisate-1,2-dioxygenase; P-4,5-DO, protocatechuate-4,5-dioxygenase

Possible Homo sapiens genes, matched automatically to the figure's text: B3GALNT1, B3GNT2, QTGAL, CD59, MUC5B, CISH
